A lipid-related gene of Macaca mulatta (LIPID MAPS Proteome Database).

Name of this entry: AKR1E2, aldo-keto reductase family 1, member E2 (Macaca mulatta).